Virulence of Vibrio alginolyticus Accentuates Apoptosis and Immune Rigor in the Oyster Crassostrea hongkongensis
Virulence of Vibrio alginolyticus Accentuates Apoptosis and Immune Rigor in the Oyster Crassostrea hongkongensis . Fan Mao, et al. Front Immunol. 2021;12:746017. PMC8490866, F7

Conceptualization of mechanisms underlying immune defenses in oyster hemocytes during challenge by Vibrio spp. of differential virulence. V. alginolyticus WT challenge gives rise to accumulation of and H2O2, resulting in upregulation of p53 target protein-mediated hemocyte apoptosis, along with an increase in intracellular cGMP. V. alginolyticus △vscC infection leads to attenuation of cellular defense of the host, along with lower levels of apoptosis. In addition, sGC-cGMP signaling pathway was specifically downregulated during attenuated V. alginolyticus △vscC strain infection. Interestingly, Toll-like receptor 6 were significantly upregulated during V. alginolyticus △vscC infection, which transduce immune signals for further elimination of pathogens through immune effector molecules, such as antimicrobial peptides (AMPs) (, ). Solid lines, regulatory mechanisms experimentally verified in this study; dotted lines, conjectural conclusions from the proteomic data.
